MNXR167481: reaction in the MetaNetX namespace

Reaction: (9Z)-octadecenoate + H(+) + 2-O-(5Z,8Z,11Z,14Z)-eicosatetraenylglycerol = 1-(9Z-octadecenoyl)-2-O-(5Z,8Z,11Z,14Z-eicosatetraenyl)-sn-glycerol + H2O
Mass and charge balanced.

The same reaction in each source database:
- Rhea 38527: 1-(9Z-octadecenoyl)-2-O-(5Z,8Z,11Z,14Z-eicosatetraenyl)-sn-glycerol + H2O = 2-O-(5Z,8Z,11Z,14Z)-eicosatetraenylglycerol + (9Z)-octadecenoate + H(+)
